Automatic matches of the figure's words to Homo sapiens gene names (unchecked): NR0B1, MPZ, PMP22, IL22, NFKB1, AHR

Caption: Cross-kingdom mechanism by which ginger-derived nanoparticles influence microbial metabolism to promote mucosal repair. Ginger-derived exosome-like nanoparticles (GELNs) are preferentially taken up by select commensal bacteria and deliver microRNAs (miRNAs) that alter microbial gene expression and metabolite output. Increased microbial production of indole-3-carboxaldehyde (I3A) activates the aryl hydrocarbon receptor (AhR) pathway in host immune and epithelial compartments, inducing interleukin-22 (IL-22) to support epithelial repair and barrier restoration. Acquired with permission from: DOI: 10.1016/j.jconrel.2021.10.013 [220]. GELN, ginger exosome-like nanoparticle; miRNA, microRNA; mRNA, messenger RNA; I3A, indole-3-carboxaldehyde; ycnE, bacterial gene ycnE; SpaC, SpaC adhesin subunit; AhR, aryl hydrocarbon receptor; IL-22, interleukin 22; DSS, dextran sulfate sodium
Paper: Plant-derived nanocarriers & nanostructures for barrier-defined translation: a comprehensive review of mechanisms, targets, and translation. Ling Lv, et al. J Nanobiotechnology. 2026;24(NA). PMC13130753, F4
Pathway figure: Cross-kingdom mechanism by which ginger-derived nanoparticles influence microbial metabolism to promote mucosal repair
